# Retinoic acid receptor-β
Class: nuclear hormone receptor
Family: 1B. Retinoic acid receptors
Genes: human RARB; mouse Rarb; rat Rarb

Ligands:
1. Endogenous: tretinoin (agonist, non-selective; pKi 9.4; human; PMID 8264595, 10964567, 7791761, 10637371)
2. Approved drug: adapalene (agonist, family selective; pKi 7.5; human; PMID 8544175)
3. Approved drug: alitretinoin (agonist; pKi 9.7; human; PMID 10964567, 7791761)
4. Approved drug: tamibarotene (agonist; pEC50 6.6; human; PMID 20925433)
5. Approved drug: tazarotene (agonist, family selective; pEC50 9.1; human; PMID 19058965)
6. Approved drug: tretinoin (agonist, non-selective; pEC50 7.9; human; PMID 19058965)
7. Approved drug: trifarotene (agonist; pEC50 6.9; human; PMID 29706423)
8. AC261066 (agonist, full agonist, selective; pEC50 7.9-8.1; human; PMID 16302793)
9. AC55649 (agonist, full agonist, selective; pEC50 6.9-7.3; human; PMID 16302793, 19239230)
10. BMS641 (agonist; pIC50 8.6; human; PMID 15319780)
11. CD666 (agonist, selective; pKd 5.6; human; PMID 1323296)
12. KCL-286 (agonist; pEC50 8.7; human; PMID 30792038)
13. Ro 40-6055 (agonist; pEC50 8.1; human; PMID 19058965)
14. TTNPB (agonist; pIC50 8.0; human; PMID 8264595, 10964567, 7791761, 10637371)
15. [3H]9-cis-retinoic acid (agonist, full agonist; pKd 9.4; mouse; PMID 8380496)
16. AGN193109 (antagonist, inverse agonist; pIC50 8.7; human; PMID 8798442, 10777502, 10637371)
17. BMS493 (antagonist, inverse agonist; pIC50 8.5; human; PMID 11805839)
18. YCT-529 (antagonist; pIC50 5.5; human; PMID 39756562)